A KEGG ortholog group

Name of this ortholog: angiopoietin-related protein 1
KEGG ortholog K25356
Symbol: ANGPTL1, ANG3

[Genes in model organisms]
* Homo sapiens (human): ANGPTL1
